Schematic showing the mechanism(s) of activation of the NLRP3 inflammasome and NFKB signaling pathways by vMyxM013-KO virus infection in human monocytic cell line THP-1
Myxoma Virus Lacking the Pyrin-Like Protein M013 Is Sensed in Human Myeloid Cells by both NLRP3 and Multiple Toll-Like Receptors, Which Independently Activate the Inflammasome and NF-κB Innate Response Pathways. Masmudur M. Rahman, et al. J Virol. 2011 Dec;85(23):12505-12517. PMC3209384, F8

Schematic showing the mechanism(s) of activation of the NLRP3 inflammasome and NF-κB signaling pathways by vMyxM013-KO virus infection in human monocytic cell line THP-1. Infection of differentiated THP-1 cells by vMyxM013-KO virus activates the NLRP3 inflammasome by the release of ROS and cathepsin B from lysosomal destabilization. vMyxM013-KO virus activates the NF-κB pathway for the synthesis of cytokines via activation of the MEK-ERK1/2 pathway and sensing by the TLRs.

Possible Homo sapiens genes, matched automatically to the figure's text: IL1B, TNF, NLRP3
